MNXR204311: reaction in the MetaNetX namespace

Reaction: mono(glucosyluronic acid)bilirubin(2-) (MNXM1560568) [side 1] = mono(glucosyluronic acid)bilirubin(2-) (MNXM1560568) [side 2]
Mass and charge balanced. Transport between compartments.
Compounds:
- mono(glucosyluronic acid)bilirubin(2-) (MNXM1560568; vmhM:bilglcur), C39H42N4O12, charge -2, SMILES C=CC1=C(C)/C(=C\C2=C(C)C(CCC(=O)[O-])=C(CC3=C(CCC(=O)O[C@@H]4O[C@H](C(=O)O)[C@@H](O)[C@H](O)[C@H]4O)C(C)=C(/C=C4\N=C([O-])C(C)=C4C=C)N3)N2)N=C1O

The same reaction in each source database:
- VMH BILGLCURtr: mono(glucosyluronic acid)bilirubin(2-) [cytosol] => mono(glucosyluronic acid)bilirubin(2-) [endoplasmic reticulum]
- VMH r2353: mono(glucosyluronic acid)bilirubin(2-) [extracellular] => mono(glucosyluronic acid)bilirubin(2-) [cytosol]
